SLC26A5 (Homo sapiens): relations recorded in Comparative Toxicogenomics Database
Pathway Commons computed the links between genes from records about chemicals. Many just mean that two genes share a chemical or a treatment in the cited papers.

SLC26A5 is affected by CGP 52608 [PMID 28238834]; aflatoxin B1 [PMID 27153756]; benzo[a]pyrene [PMID 27901495]; butanal [PMID 26079696]; ethylparaben [PMID 37690743].
SLC26A5 is in a complex with RORA.